Text mining of the figure suggests these Homo sapiens genes: SRF, TRADD, TRAF2, TRAF5, TAB2, TAB3

Caption: Schematic representation of CD30 signals. The presence of the ligand that activates CD30 in the cell membrane can lead to the activation of the MAPK pathway and its components, culminating in the activation of the NF-κB gene in the neoplastic cell nucleus (left). Activation of tumor necrosis factor receptor-associated factor TRAF2 and TRAF5 in tumor necrosis factor receptor TNFR1 signaling, leads to the recruitment and activation of a series of factors. This pathway leads to IKK activation through IKKβ phosphorylation, allowing the translocation of NF-κB to the nucleus, favoring cell survival (central). Both lead to activation of the nuclear factor-kappa B, which triggers the transcription of anti-apoptotic factors, leading to cell proliferation and/or differentiation. Thus, activation of CD30 promotes neoplastic development in a series of human neoplasms. Due to its biological importance, the use of Brentuximab vedotin, an antibody–drug conjugate, releases into the cell anti-microtubule agent monomethyl auristatin E (MMAE), which induces cell cycle suspension and consequent apoptosis (right)
Paper: CD30 Expression in Oral and Oropharyngeal Diffuse Large B Cell Lymphoma, not Otherwise Specified. Ana Luísa Morais-Perdigão, et al. Head Neck Pathol. 2022 Jun;16(2):476-485. PMC9187795, F3
Pathway figure: CD30 Expression in Oral and Oropharyngeal Diffuse Large B Cell Lymphoma, not Otherwise Specified
